A pathway in Homo sapiens.

Interactions:
- (Aerobic cell metabolism, Inflammation, Environmental contaminants, Radiation protective agents) -> Reactive oxigen species
- Reactive oxigen species -> Redox sensetive kinases, transcription factors & receptors
- Reactive oxigen species -> IKKs (IKBKG)
- Reactive oxigen species -| PTEN
- Reactive oxigen species -> AKT (AKT1) {P}
- Reactive oxigen species -> ATR
- Redox sensetive kinases, transcription factors & receptors => MAP3K5/ASK1/2
- Redox sensetive kinases, transcription factors & receptors -> IKKs (IKBKG)
- Redox sensetive kinases, transcription factors & receptors -> PI3K (PIK3CA)
- Redox sensetive kinases, transcription factors & receptors -> ATR
- MAP3K5/ASK1/2 -> IKKs (IKBKG)
- MAP3K5/ASK1/2 -> MKK4/7 (MAP2K4)
- MAP3K5/ASK1/2 -> MKK3/6 (MAP2K3)
- MKK4/7 (MAP2K4) -> JNK1/2/3 (MAPK8)
- JNK1/2/3 (MAPK8) -> NF-kB (NFKB1)
- JNK1/2/3 (MAPK8) -> SIRT1
- JNK1/2/3 (MAPK8) -> FoxO (FOXO1)
- JNK1/2/3 (MAPK8) -> ATF2
- JNK1/2/3 (MAPK8) -> P53 (TP53)
- JNK1/2/3 (MAPK8) -> AP1 (FOS)
- SIRT1 -> Anti-oxidants
- Anti-oxidants -| Reactive oxigen species
- Anti-oxidants is linked to NRF-1 (NRF1)
- FoxO (FOXO1) -> Anti-oxidants
- ATF2 -> (Cell-cycle progression, Apoptosis, Differentiation, Inflammation)
- P53 (TP53) -> P53 (TP53) {P} (catalysed by Chk1 (CHEK1); inhibited by MDM2)
- P53 (TP53) {P} -> P21 (CDKN1A)
- P21 (CDKN1A) -| (Cycline-E (CCNE1), CDK2)
- (Cycline-E (CCNE1), CDK2) -> Cell-cycle progression
- AP1 (FOS) -> (Cell-cycle progression, Apoptosis, Differentiation, Inflammation)
- MKK3/6 (MAP2K3) -> P38 (MAPK14)
- P38 (MAPK14) -> MSK1 (RPS6KA5)
- MSK1 (RPS6KA5) -> ATF2
- MSK1 (RPS6KA5) -> CREB (CREB1)
- CREB (CREB1) -> (Cell-cycle progression, Apoptosis, Differentiation, Inflammation)
- PI3K (PIK3CA) -> PIP2 {P}
- PIP2 {P} -> PIP3 (IPCEF1)
- PIP3 (IPCEF1) -> PIP2 {P} (catalysed by PTEN)
- ATR -> Chk1 (CHEK1)
- PTEN -> AKT (AKT1) {P}
- AKT (AKT1) {P} -| TSC1/2
- AKT (AKT1) {P} -> Cell-cycle progression
- 2xKeap-1 (KEAP1):Cul3:NRF2 (NFE2L2) complex -> Keap-1 (KEAP1):Cul3:NRF2 (NFE2L2) {U} complex (inhibited by Reactive oxigen species, P21 (CDKN1A))
- NRF2 (NFE2L2) -> NF-kB (NFKB1)
- NRF2 (NFE2L2) -> Anti-oxidants
- NRF2 (NFE2L2) -> MDM2
- NRF2 (NFE2L2) {U} -> NRF2 degradation
- NF-kB (NFKB1) -> NF-kB (NFKB1)
- IkB (IKBKB) -> IkB ubiquitination {P} (catalysed by IKKs (IKBKG))
- NOX1:NF-kB (NFKB1) complex => Anrti-apoptotic gene activation
- NOX1:NF-kB (NFKB1) complex -> Inflammation
- Anrti-apoptotic gene activation is linked to (Bcl-2 (BCL2), Bcl-xL (BCL2L1), c-IAP)
- Inflammation is linked to (ICAM-1 (ICAM1), IL-1 (IL1A), IL-8 (CXCL8), COX-2 (PTGS2), IL-6 (IL6), TNF-alpha, iNOS (NOS2))
- Rheb -> Rheb {GTP} (catalysed by TSC1/2)
- Rheb {GTP} -> mTORC1
- mTORC1 -> (Angiogenesis, Migration/invasion)
- mTORC1 -> Cell-cycle progression

Also drawn, without a connecting line: Keap-1 (KEAP1)

Genes and proteins (49): FOXO1, BCL2, RPS6KA5, TSC1, ATF2, FOS, PIK3CA, NQO1, CCNE1, CAT, MAPK8, ICAM1, NFKB1, IL1A, IKBKB, CXCL8, KEAP1, TP53, NOX1, SIRT1, GSX1, CUL3, CDK2, ATR, NFE2L2, BCL2L1, MAP3K5, PTEN, AKT1, HMOX1, IPCEF1, PTGS2, IKBKG, PINK1, IL6, CHEK1, CDKN1A, RHEB, MAP2K4, MDM2, MAP2K3, PIP, CREB1, NRF1, MAPK14, TNF, SOD2, MTOR, NOS2

Metabolites: Reactive oxigen species

This is the pathway: Molecular pathway for oxidative stress
Homo sapiens pathway, WikiPathways WP5477
Classified as: signaling pathway; oxidative stress response pathway

Oxidative stress occurs when there is an imbalance of free radicals and antioxidants in the body, resulting in too many free radicals and not enough antioxidants. This excess of free radicals can damage the body's cells and tissues.

References:
- Ryoichi HAYAKAWA et al. (2012) Therapeutic targets in the ASK1-dependent stress signaling pathways NCBI. PMID 23060232
- Shuya Kasai et al. (2020) Regulation of Nrf2 by Mitochondrial Reactive Oxygen Species in Physiology and Pathology MDPI. PMID 32079324
- Lakhan Kma et al. (2021) The interplay of ROS and the PI3K/Akt pathway in autophagy regulation Wiley. PMID 33442914
- Mira Hammad et al. (2023) Pathogenic and Non-Pathogenic Cells: A Possible General Mechanism of Resistance to Therapy MDPI. PMID 37507911
- Anuradha Kirtonia et al. (2020) The multifaceted role of reactive oxygen species in tumorigenesis ResearchGate. PMID 32358622
- Danfeng Xue et al. (2020) Emerging role of NRF2 in ROS-mediated tumor chemoresistance Elsevier. PMID 32858502
- Brittney Joy-Anne Foo et al. (2021) Interplay between Mitochondrial Metabolism and Cellular Redox State Dictates Cancer Cell Survival ResearchGate. PMID 34777681
- Yong Son et al. (2013) Reactive oxygen species in the activation of MAP kinases NIH. PMID 23849857
- Silvia Trombetti et al. (2021) Oxidative Stress and ROS-Mediated Signaling in Leukemia: Novel Promising Perspectives to Eradicate Chemoresistant Cells in Myeloid Leukemia ResearchGate. PMID 33671113
- Michael J Morgan et al. (2011) Crosstalk of reactive oxygen species and NF-κB signaling Nature. PMID 21187859